Reaction: D-glyceraldehyde 3-phosphate + keto-D-fructose 6-phosphate = D-xylulose 5-phosphate + D-erythrose 4-phosphate
Mass and charge balanced.

The same reaction in each source database:
- SABIO-RK: D-Glyceraldehyde 3-phosphate + D-Fructose 6-phosphate = D-Xylulose 5-phosphate + D-Erythrose 4-phosphate
- VMH: D-xylulose 5-phosphate(2-) + D-Erythrose 4-phosphate => Glyceraldehyde 3-phosphate + D-Fructose 6-phosphate

Names: transketolase
EC numbers: 2.2.1.1 (transketolase)
Source identifiers: SABIO-RK 1337, VMH TKT2
MetaNetX MNXR124172
